Organism: Homo sapiens

Receptors in cell-cell communication lists:
ATP1A1 (Sodium/potassium-transporting ATPase subunit alpha-1): listed by MetaLinksDB; metabolite inhibition; score 800

Ligand: Acetyldigitoxin